Kinetic measurements of one enzymatic reaction
Rattus norvegicus: fructose-2,6-bisphosphate 2-phosphatase (EC 3.1.3.46). Source: N- and C-termini modulate the effects of pH and phosphorylation on hepatic 6-phosphofructo-2-kinase/fructose-2,6-bisphosphatase (PMID 10749675).
  forward direction; tissue liver; concentration(D-Fructose 2,6-bisphosphate) 1e-05 M, Vmax 1.427e-06 ± 4.167e-07 mol s^-1 g^-1
  forward direction; tissue liver; Vmax 2.95e-06 ± 5.667e-07 mol s^-1 g^-1, concentration(D-Fructose 2,6-bisphosphate) 1e-05 M
  forward direction; tissue liver; concentration(D-Fructose 2,6-bisphosphate) 1e-05 M, Vmax 1.272e-06 ± 2.833e-07 mol s^-1 g^-1
  forward direction; tissue liver; Vmax 3.052e-06 ± 1.783e-07 mol s^-1 g^-1, concentration(D-Fructose 2,6-bisphosphate) 1e-05 M
  forward direction; tissue liver; concentration(D-Fructose 2,6-bisphosphate) 1e-05 M, Vmax 2.638e-06 ± 1.333e-07 mol s^-1 g^-1
  forward direction; tissue liver; concentration(D-Fructose 2,6-bisphosphate) 1e-05 M, Vmax 3.702e-06 ± 1.917e-07 mol s^-1 g^-1
  forward direction; tissue liver; concentration(D-Fructose 2,6-bisphosphate) 1e-05 M, Vmax 5.742e-06 ± 1.283e-06 mol s^-1 g^-1
  forward direction; tissue liver; Vmax 3.78e-06 ± 3.017e-07 mol s^-1 g^-1, concentration(D-Fructose 2,6-bisphosphate) 1e-05 M
  forward direction; tissue liver; Vmax 6.445e-06 ± 6.533e-07 mol s^-1 g^-1, concentration(D-Fructose 2,6-bisphosphate) 1e-05 M
  forward direction; tissue skeletal muscle; Vmax 4.907e-06 ± 2.033e-07 mol s^-1 g^-1, concentration(D-Fructose 2,6-bisphosphate) 1e-05 M
  forward direction; tissue skeletal muscle; concentration(D-Fructose 2,6-bisphosphate) 1e-05 M, Vmax 3.655e-06 ± 4.2e-07 mol s^-1 g^-1
  forward direction; tissue skeletal muscle; Vmax 5.898e-06 ± 1.45e-06 mol s^-1 g^-1, concentration(D-Fructose 2,6-bisphosphate) 1e-05 M
Rattus norvegicus: fructose-2,6-bisphosphate 2-phosphatase (EC 3.1.3.46), Pfkfb1 (P07953). Source: The sugar phosphate specificity of rat hepatic 6-phosphofructo-2-kinase/fructose-2,6-bisphosphatase (PMID 2987258).
  forward direction; tissue liver; inhibited by L-Sorbose 6-phosphate; concentration(L-Sorbose 6-phosphate) 0 to 0.0002 M, IC50(L-Sorbose 6-phosphate) 6e-05 M, concentration(D-Fructose 2,6-bisphosphate) 1e-05 M, IC50(L-Sorbose 6-phosphate) 5e-05 M
  forward direction; tissue liver; inhibited by D-Psicose 6-phosphate; concentration(D-Fructose 2,6-bisphosphate) 1e-05 M, concentration(D-Psicose 6-phosphate) 0 to 0.002 M, IC50(D-Psicose 6-phosphate) 0.0011 M, IC50(D-Psicose 6-phosphate) 0.0009 M
  forward direction; tissue liver; inhibited by 2,5-Anhydro-D-mannitol 6-phosphate; IC50(2,5-Anhydro-D-mannitol 6-phosphate) 0.0005 M, IC50(2,5-Anhydro-D-mannitol 6-phosphate) 0.0007 M, concentration(D-Fructose 2,6-bisphosphate) 1e-05 M, concentration(2,5-Anhydro-D-mannitol 6-phosphate) 0 to 0.005 M
  forward direction; tissue liver; IC50(beta-D-Fructose 6-phosphate) 1e-05 M, concentration(beta-D-Fructose 6-phosphate) 0 to 0.0002 M, IC50(beta-D-Fructose 6-phosphate) 1e-05 M, concentration(D-Fructose 2,6-bisphosphate) 1e-05 M

Reaction: H2O + D-Fructose 2,6-bisphosphate <-> beta-D-Fructose 6-phosphate + Phosphate (SABIO-RK)